ulimorelin
Homo sapiens, Comparative Toxicogenomics Database, MeSH C528884

Interactions in context:
- ulimorelin binds to and results in increased activity of GHSR protein (PMID 22106937)
